Reaction: selenophosphate (MNXM1339) + H(+) (MNXM1) + AMP (MNXM728294) + phosphate (MNXM9) = ATP (MNXM3) + selenide (MNXM741485) + H2O (WATER)
Mass and charge balanced.
Compounds:
- selenophosphate (MNXM1339; chebi:16144), O3PSe, charge -3, SMILES [O-]P([O-])([O-])=[Se]
- H(+) (MNXM1; mnx:PROTON), H, charge 1, SMILES [H+]
- AMP (MNXM728294; chebi:456215), C10H12N5O7P, charge -2, SMILES NC1=NC=NC2=C1N=CN2[C@@H]1O[C@H](COP(=O)([O-])[O-])[C@@H](O)[C@H]1O
- phosphate (MNXM9; chebi:43474), HO4P, charge -2, SMILES [H]OP(=O)([O-])[O-]
- ATP (MNXM3; chebi:30616), C10H12N5O13P3, charge -4, SMILES NC1=NC=NC2=C1N=CN2[C@@H]1O[C@H](COP(=O)([O-])OP(=O)([O-])OP(=O)([O-])[O-])[C@@H](O)[C@H]1O
- selenide (MNXM741485; chebi:15076), Se, charge -2, SMILES [Se-2]
- H2O (WATER; mnx:WATER), H2O, charge 0, SMILES [H]O[H]

The same reaction in each source database:
- MetaCyc: H2O + selenide + ATP => selenophosphate + phosphate + AMP

Names: selenide, water dikinase
EC numbers: 2.7.9.3 (selenide, water dikinase)
Source identifiers: MetaCyc 2.7.9.3-RXN
MetaNetX MNXR146402
